Norethindrone
Mus musculus, Comparative Toxicogenomics Database, MeSH D009640

Interactions in context:
- Norethindrone binds to and results in increased activity of NR1I2 protein (PMID 33049310)
- Norethindrone binds to and results in increased activity of PPARG protein (PMID 33049310)
